iG2583_1286: Tryptophan metabolism
Organism: Escherichia coli O55:H7 str. CB9615
1 reaction and 1 gene.

- 2-Oxoglutarate + L-Tryptophan <=> L-Glutamate + Indolepyruvate C11H8NO3 in the cytosol. Tryptophan transaminase (EC 2.6.1.27), encoded by tyrB [G2583_4878].